Ligand: PF06260933
Type: synthetic organic

Targets:
1. misshapen like kinase 1 [MINK1] (inhibitor, inhibition; pIC50 8.1; human; PMID 26617966)
2. mitogen-activated protein kinase kinase kinase kinase 4 [MAP4K4] (inhibitor, inhibition; pIC50 8.4; human; PMID 26617966, 29570292)
3. TRAF2 and NCK interacting kinase [TNIK] (inhibitor, inhibition; pIC50 7.8; human; PMID 26617966)